Regulog: NikR - Thermoanaerobacterales
Species: Thermoanaerobacterales
Database: RegPrecise 3
Biological process: Nickel homeostasis
Effector: Nickel ion, (Ni2+)
Regulator family: NikR
Regulator type: Transcription factor
Regulation mode: repressor
Genomes: Thermoanaerobacter ethanolicus X514 (5 genes); Thermoanaerobacter italicus Ab9 (5 genes); Thermoanaerobacter tengcongensis MB4 (5 genes)
Most common sites: AGTGTTAT-(13)-ATAACACT, AGTGCTAT-(14)-ATAGCACA

Regulated gene orthologs, most conserved first:
- nikR (Nickel responsive regulator NikR, CopG family): 3 of 3 genomes (Teth514_0193, Thit_0213, TTE0250)
- nikM (Substrate-specific component NikM of nickel ECF transporter): 3 of 3 genomes (Teth514_0192, Thit_0212, TTE0249)
- nikN (Additional substrate-specific component NikN of nickel ECF transporter): 3 of 3 genomes (Teth514_0191, Thit_0211, TTE0248)
- nikQ (Transmembrane component NikQ of energizing module of nickel ECF transporter): 3 of 3 genomes (Teth514_0190, Thit_0210, TTE0247)
- nikO (ATPase component NikO of energizing module of nickel ECF transporter): 3 of 3 genomes (Teth514_0189, Thit_0209, TTE0246)
